AGPAT3 (1-acylglycerol-3-phosphate O-acyltransferase 3)
Signalling relations curated in SPIKE. Organism: Homo sapiens.

Interacts with: RAPGEF4 (IP) [PMID 16713569]